Text mining of the figure suggests these Homo sapiens genes: MAK, IGF2R, ATF1

Caption: Oxidant signaling through the Sty1 pathway. In the absence of oxidative stress, Sty1 (MAPK) is in a low-activity state and localizes to the cytoplasm as a complex with Wis1, the MAPKK. The MAPKKK Wis4 exists as a complex with the Mcs4 protein in the absence of stress. Upon oxidant challenge, the Mak histidine kinases exhibit alterations in their activity, possibly due to modulation of their associated PAS domains. It is presently unknown whether the degree of kinase activity increases or decreases upon oxidant exposure. Mpr1 is then also modified in a yet-unknown fashion to associate with the Mcs4-Wis4 complex. This association likely leads to an increase in Wis4 kinase activity and triggers the sequential phosphorylations of Wis1 and Sty1. Once Sty1 is phosphorylated, it dissociates from Wis1 and moves to the nucleus, where it binds and phosphorylates Atf1. Atf1 can now activate gene expression to restore normal redox potential.
Paper: Regulation of the Transcriptional Response to Oxidative Stress in Fungi: Similarities and Differences. W. Scott Moye-Rowley. Eukaryot Cell. 2003 Jun;2(3):381-389. PMC161443, F2
Pathway figure: Oxidant signaling through the Sty1 pathway
